ModelSEED biochemistry: EC 2.A.3

28 reactions.

TRANS-RXNBWI-115637.ce.maizeexp.TYR_TYR (rxn05301): H+ [outside] + L-Tyrosine [outside] <=> H+ [inside] + L-Tyrosine [inside]. EC 2.A.3.1.-; MetaCyc TRANS-RXN-77; BiGG AGP1_10, BAP2_7, BAP3_7, GAP1_16, TAT1_4, TAT2_6; Rhea 28875, 28876, 28877, 28878; also called General amino acid permease AGP1; L-tyrosine reversible transport via proton symport; L-tyrosine transport in/out via proton symport; L-tyrosine transport out via proton symport
TRANS-RXNBWI-115637.ce.maizeexp.PHE_PHE (rxn05306): L-Phenylalanine [outside] + H+ [outside] <=> L-Phenylalanine [inside] + H+ [inside]. EC 2.A.3.1.-; MetaCyc RXN-14646, TRANS-RXN-56; BiGG AGP1_9, BAP2_5, BAP3_5, GAP1_13, PHEt2, PHEt2m; Rhea 28923, 28924, 28925, 28926; also called General amino acid permease AGP1; L-phenylalanine reversible transport via proton symport; L-phenylalanine transport in/out via proton symport; L-phenylalanine:proton symport
D-alanine transport via proton symport (rxn05494): H+ [outside] + D-Alanine [outside] <=> H+ [inside] + D-Alanine [inside]. EC 2.A.3.1.-; dG'0 0.0 +/- 0.8 kcal/mol (Group contribution); MetaCyc TRANS-RXN-62A; BiGG ALA_Dt2, ALA_Dt6, DALAt2, DALAt2pp, DALAt2r; Rhea 28903, 28904, 28905, 28906; also called D-Alaninetransportviaprotonsymport; D-alanine transport in via proton symport; D-alanine:proton symport; TRANS-RXN-62A.cp
D-galactarte transport via proton symport, reversible (rxn05565): H+ [outside] + D-Mucic acid [outside] <=> H+ [inside] + D-Mucic acid [inside]. EC 2.A.3.1.-; MetaCyc TRANS-RXN0-203; BiGG GALCTRt2, GALCTt2r, GALCTt2rpp; also called galactarate transport in via proton symport; galactarate:proton symport
D-glucarate transport via proton symport, reversible (rxn05572): H+ [outside] + D-Glucarate [outside] <=> H+ [inside] + D-Glucarate [inside]. EC 2.A.3.1.-; BiGG GLCRt2, GLCRt2r, GLCRt2rpp, GLCRt6; also called glucarate transport in via proton symport
TRANS-RXNBWI-115637.ce.maizeexp.GLY_GLY (rxn05582): Glycine [outside] + H+ [outside] <=> Glycine [inside] + H+ [inside]. EC 2.A.3.1.-; dG'0 0.0 +/- 0.7 kcal/mol (Group contribution); MetaCyc TRANS-RXN-62B; BiGG DIP5_5, GAP1_7, GLYt2, GLYt2m, GLYt2pp, GLYt2r; Rhea 28899, 28900, 28901, 28902; also called Amino acid transporter (gly); Dicarboxylic amino acid permease; TRANS-RXN-62B.cp; TRANS-RXNBWI-115637
D-serine transport via proton symport (rxn05649): H+ [outside] + D-Serine [outside] <=> H+ [inside] + D-Serine [inside]. EC 2.A.3.1.-; dG'0 0.0 +/- 0.9 kcal/mol (Group contribution); MetaCyc RXN0-5130; BiGG DSERt2, DSERt2pp, DSERt2r, SER_Dt6, SER_Dt6i; Rhea 70647, 70648, 70649, 70650; also called D-serine transport in via proton symport; D-serine transport in/out via proton symport; D-serine:proton symport; D-serinetransportviaprotonsymport
TRANS-RXNBWI-115637.ce.maizeexp.TRP_TRP (rxn05663): L-Tryptophan [outside] + H+ [outside] <=> L-Tryptophan [inside] + H+ [inside]. EC 2.A.3.1.-; MetaCyc TRANS-RXN-76; BiGG BAP2_6, BAP3_6, GAP1_15, TAT1_3, TAT2_5, TRPt2; Rhea 28879, 28880, 28881, 28882; also called L-tryptophan reversible transport via proton symport; L-tryptophan transport in via proton symport; L-tryptophanreversibletransportviaprotonsymport; Leu/Val/Ile amino-acid permease
TRANS-RXN-62A.cp (rxn08301): H+ [outside] + D-Alanine [outside] <=> H+ [inside] + D-Alanine [inside]. EC 2.A.3.1.-; dG'0 0.0 +/- 0.8 kcal/mol (Group contribution); MetaCyc TRANS-RXN-62A; BiGG ALA_Dt2, ALA_Dt6, DALAt2, DALAt2pp, DALAt2r; Rhea 28903, 28904, 28905, 28906; also called D-Alaninetransportviaprotonsymport; D-alanine transport in via proton symport; D-alanine transport via proton symport; D-alanine:proton symport; obsolete duplicate of rxn05494
RXN0-5130.cp (rxn08372): H+ [outside] + D-Serine [outside] <=> H+ [inside] + D-Serine [inside]. EC 2.A.3.1.-; dG'0 0.0 +/- 0.9 kcal/mol (Group contribution); MetaCyc RXN0-5130; BiGG DSERt2, DSERt2pp, DSERt2r, SER_Dt6, SER_Dt6i; Rhea 70647, 70648, 70649, 70650; also called D-serine transport in via proton symport; D-serine transport in/out via proton symport; D-serine transport via proton symport; D-serine:proton symport; obsolete duplicate of rxn05649
D-galactarte transport via proton symport, reversible (periplasm) (rxn08580): H+ [outside] + D-Mucic acid [outside] <=> H+ [inside] + D-Mucic acid [inside]. EC 2.A.3.1.-; MetaCyc TRANS-RXN0-203; BiGG GALCTRt2, GALCTt2r, GALCTt2rpp; also called D-galactarte transport via proton symport, reversible; galactarate transport in via proton symport; galactarate:proton symport; obsolete duplicate of rxn05565
D-glucarate transport via proton symport, reversible (periplasm) (rxn08613): H+ [outside] + D-Glucarate [outside] <=> H+ [inside] + D-Glucarate [inside]. EC 2.A.3.1.-; BiGG GLCRt2, GLCRt2r, GLCRt2rpp, GLCRt6; also called D-glucarate transport via proton symport, reversible; glucarate transport in via proton symport; obsolete duplicate of rxn05572
TRANS-RXN-62B.cp (rxn08660): Glycine [outside] + H+ [outside] <=> Glycine [inside] + H+ [inside]. EC 2.A.3.1.-; dG'0 0.0 +/- 0.7 kcal/mol (Group contribution); MetaCyc TRANS-RXN-62B; BiGG DIP5_5, GAP1_7, GLYt2, GLYt2m, GLYt2pp, GLYt2r; Rhea 28899, 28900, 28901, 28902; also called Amino acid transporter (gly); Dicarboxylic amino acid permease; TRANS-RXNBWI-115637; glycine reversible transport via proton symport; obsolete duplicate of rxn05582, rxn09748, rxn34382, rxn34466
TRANS-RXN-56.cp (rxn09117): L-Phenylalanine [outside] + H+ [outside] <=> L-Phenylalanine [inside] + H+ [inside]. EC 2.A.3.1.-; MetaCyc RXN-14646, TRANS-RXN-56; BiGG AGP1_9, BAP2_5, BAP3_5, GAP1_13, PHEt2, PHEt2m; Rhea 28923, 28924, 28925, 28926; also called General amino acid permease AGP1; L-phenylalanine reversible transport via proton symport; L-phenylalanine transport in/out via proton symport; L-phenylalanine:proton symport; obsolete duplicate of rxn05306, rxn09724
TRANS-RXN-76.cp (rxn09326): L-Tryptophan [outside] + H+ [outside] <=> L-Tryptophan [inside] + H+ [inside]. EC 2.A.3.1.-; MetaCyc TRANS-RXN-76; BiGG BAP2_6, BAP3_6, GAP1_15, TAT1_3, TAT2_5, TRPt2; Rhea 28879, 28880, 28881, 28882; also called L-tryptophan reversible transport via proton symport; L-tryptophan transport in via proton symport; L-tryptophanreversibletransportviaprotonsymport; Leu/Val/Ile amino-acid permease; obsolete duplicate of rxn05663, rxn09709, rxn34411
TRANS-RXN-77.cp (rxn09338): H+ [outside] + L-Tyrosine [outside] <=> H+ [inside] + L-Tyrosine [inside]. EC 2.A.3.1.-; MetaCyc TRANS-RXN-77; BiGG AGP1_10, BAP2_7, BAP3_7, GAP1_16, TAT1_4, TAT2_6; Rhea 28875, 28876, 28877, 28878; also called General amino acid permease AGP1; L-tyrosine reversible transport via proton symport; L-tyrosine transport in/out via proton symport; L-tyrosine transport out via proton symport; obsolete duplicate of rxn05301, rxn09708, rxn09831, rxn13412, rxn34413
tyrosine mitochondrial transport via proton symport (rxn09708): H+ [inside] + L-Tyrosine [inside] <=> H+ [outside] + L-Tyrosine [outside]. EC 2.A.3.1.-; MetaCyc TRANS-RXN-77; BiGG AGP1_10, BAP2_7, BAP3_7, GAP1_16, TAT1_4, TAT2_6; Rhea 28875, 28876, 28877, 28878; also called General amino acid permease AGP1; L-tyrosine reversible transport via proton symport; L-tyrosine transport in/out via proton symport; L-tyrosine transport out via proton symport; obsolete duplicate of rxn05301, rxn09338, rxn09831, rxn13412, rxn34413
tryptophan mitochondrial transport via proton symport (rxn09709): L-Tryptophan [inside] + H+ [inside] <=> L-Tryptophan [outside] + H+ [outside]. EC 2.A.3.1.-; MetaCyc TRANS-RXN-76; BiGG BAP2_6, BAP3_6, GAP1_15, TAT1_3, TAT2_5, TRPt2; Rhea 28879, 28880, 28881, 28882; also called L-tryptophan reversible transport via proton symport; L-tryptophan transport in via proton symport; L-tryptophanreversibletransportviaprotonsymport; Leu/Val/Ile amino-acid permease; obsolete duplicate of rxn05663, rxn09326, rxn34411
Phenylalanine mitochondrial transport via proton symport (rxn09724): L-Phenylalanine [outside] + H+ [outside] <=> L-Phenylalanine [inside] + H+ [inside]. EC 2.A.3.1.-; MetaCyc RXN-14646, TRANS-RXN-56; BiGG AGP1_9, BAP2_5, BAP3_5, GAP1_13, PHEt2, PHEt2m; Rhea 28923, 28924, 28925, 28926; also called General amino acid permease AGP1; L-phenylalanine reversible transport via proton symport; L-phenylalanine transport in/out via proton symport; L-phenylalanine:proton symport; obsolete duplicate of rxn05306, rxn09117
glycine mitochondrial transport via proton symport (rxn09748): Glycine [inside] + H+ [inside] <=> Glycine [outside] + H+ [outside]. EC 2.A.3.1.-; dG'0 0.0 +/- 0.7 kcal/mol (Group contribution); MetaCyc TRANS-RXN-62B; BiGG DIP5_5, GAP1_7, GLYt2, GLYt2m, GLYt2pp, GLYt2r; Rhea 28899, 28900, 28901, 28902; also called Amino acid transporter (gly); Dicarboxylic amino acid permease; TRANS-RXN-62B.cp; TRANS-RXNBWI-115637; obsolete duplicate of rxn05582, rxn08660, rxn34382, rxn34466
tyrosine peroxisomal transport via proton symport (rxn09831): H+ [inside] + L-Tyrosine [inside] <=> H+ [outside] + L-Tyrosine [outside]. EC 2.A.3.1.-; MetaCyc TRANS-RXN-77; BiGG AGP1_10, BAP2_7, BAP3_7, GAP1_16, TAT1_4, TAT2_6; Rhea 28875, 28876, 28877, 28878; also called General amino acid permease AGP1; L-tyrosine reversible transport via proton symport; L-tyrosine transport in/out via proton symport; L-tyrosine transport out via proton symport; obsolete duplicate of rxn05301, rxn09338, rxn09708, rxn13412, rxn34413
L-tyrosine transport out via proton symport, vacuolar (rxn13412): H+ [outside] + L-Tyrosine [outside] <=> H+ [inside] + L-Tyrosine [inside]. EC 2.A.3.1.-; MetaCyc TRANS-RXN-77; BiGG AGP1_10, BAP2_7, BAP3_7, GAP1_16, TAT1_4, TAT2_6; Rhea 28875, 28876, 28877, 28878; also called General amino acid permease AGP1; L-tyrosine reversible transport via proton symport; L-tyrosine transport in/out via proton symport; L-tyrosine transport out via proton symport; obsolete duplicate of rxn05301, rxn09338, rxn09708, rxn09831, rxn34413
Amino acid transporter (gly), chloroplast (rxn34382): Glycine [inside] + H+ [inside] <=> Glycine [outside] + H+ [outside]. EC 2.A.3.1.-; dG'0 0.0 +/- 0.7 kcal/mol (Group contribution); MetaCyc TRANS-RXN-62B; BiGG DIP5_5, GAP1_7, GLYt2, GLYt2m, GLYt2pp, GLYt2r; Rhea 28899, 28900, 28901, 28902; also called Amino acid transporter (gly); Dicarboxylic amino acid permease; TRANS-RXN-62B.cp; TRANS-RXNBWI-115637; obsolete duplicate of rxn05582, rxn08660, rxn09748, rxn34466
Tryptophan permease, chloroplast (rxn34411): L-Tryptophan [inside] + H+ [inside] <=> L-Tryptophan [outside] + H+ [outside]. EC 2.A.3.1.-; MetaCyc TRANS-RXN-76; BiGG BAP2_6, BAP3_6, GAP1_15, TAT1_3, TAT2_5, TRPt2; Rhea 28879, 28880, 28881, 28882; also called L-tryptophan reversible transport via proton symport; L-tryptophan transport in via proton symport; L-tryptophanreversibletransportviaprotonsymport; Leu/Val/Ile amino-acid permease; obsolete duplicate of rxn05663, rxn09326, rxn09709
Tyrosine permease, chloroplast (rxn34413): H+ [inside] + L-Tyrosine [inside] <=> H+ [outside] + L-Tyrosine [outside]. EC 2.A.3.1.-; MetaCyc TRANS-RXN-77; BiGG AGP1_10, BAP2_7, BAP3_7, GAP1_16, TAT1_4, TAT2_6; Rhea 28875, 28876, 28877, 28878; also called General amino acid permease AGP1; L-tyrosine reversible transport via proton symport; L-tyrosine transport in/out via proton symport; L-tyrosine transport out via proton symport; obsolete duplicate of rxn05301, rxn09338, rxn09708, rxn09831, rxn13412
Amino acid transporter (gly), glyoxysomal (rxn34466): Glycine [inside] + H+ [inside] <=> Glycine [outside] + H+ [outside]. EC 2.A.3.1.-; dG'0 0.0 +/- 0.7 kcal/mol (Group contribution); MetaCyc TRANS-RXN-62B; BiGG DIP5_5, GAP1_7, GLYt2, GLYt2m, GLYt2pp, GLYt2r; Rhea 28899, 28900, 28901, 28902; also called Amino acid transporter (gly); Dicarboxylic amino acid permease; TRANS-RXN-62B.cp; TRANS-RXNBWI-115637; obsolete duplicate of rxn05582, rxn08660, rxn09748, rxn34382
ethanolamine transport in/out via proton symport (rxn05551): H+ [outside] + Aminoethanol [outside] <=> H+ [inside] + Aminoethanol [inside]. EC 2.A.3.5.-; dG'0 0.0 +/- 0.8 kcal/mol (Group contribution); BiGG ETHAt2pp, ETHAt6; also called ethanolamine transport in via proton symport
ethanolamine transport in via proton symport (rxn08423): H+ [outside] + Aminoethanol [outside] <=> H+ [inside] + Aminoethanol [inside]. EC 2.A.3.5.-; dG'0 0.0 +/- 0.8 kcal/mol (Group contribution); BiGG ETHAt2pp, ETHAt6; also called ethanolamine transport in/out via proton symport; obsolete duplicate of rxn05551